Relations of Homo sapiens LINC01020 in Comparative Toxicogenomics Database, through Pathway Commons

LINC01020 is affected by aflatoxin B1 [PMID 27153756]; benzo[a]pyrene [PMID 27901495].